Ortholog: Ras-related protein Rab-42
KEGG ortholog K07929
Symbol: RAB42

## Functional classification
  KEGG Orthology (KO) > Brite Hierarchies > Protein families: signaling and cellular processes > GTP-binding proteins
  GTP-binding proteins > Small (monomeric) G-proteins > Rab Family > Rab39/42 [OT]

## Genes in model organisms
  Homo sapiens (human): RAB42
  Mus musculus (house mouse): Rab42
  Rattus norvegicus (rat): Rab42

## References
  Itoh T et al. Screening for target Rabs of TBC (Tre-2/Bub2/Cdc16) domain-containing proteins based on their Rab-binding activity. Genes Cells 11:1023-37 (2006) doi:10.1111/j.1365-2443.2006.00997.x
